Paraquat
Sparus aurata, Comparative Toxicogenomics Database, MeSH D010269

Paraquat results in increased activity of protein:
- G6PD (PMID 10036331)

Paraquat results in decreased activity of protein:
- SOD1 (PMID 8548864)
